Target: PTPRT
Organism: Homo sapiens
Identifier: O14522
Protein name: Receptor-type tyrosine-protein phosphatase T

Regulation collected from pathway and interaction resources:
PTPRT (Receptor-type tyrosine-protein phosphatase T) acts on PTPRT [Cellinker, HINT, Lit-BM-17; PMID 32589946, 15978577, 19816407]
CD58 (Lymphocyte function-associated antigen 3) acts on PTPRT [Cellinker, Wojtowicz2020; PMID 32822567]
DSCAM (Cell adhesion molecule DSCAM) acts on PTPRT [Cellinker, ICELLNET, Wojtowicz2020; PMID 32822567]
DSCAML1 (Cell adhesion molecule DSCAML1) acts on PTPRT [Cellinker, ICELLNET, Wojtowicz2020; PMID 32822567]
FYN (Tyrosine-protein kinase Fyn) inhibits PTPRT [PhosphoSite, SIGNOR, iPTMnet; PMID 19816407]
MYCN (N-myc proto-oncogene protein) induces transcription of PTPRT [HTRI, HTRIdb, DoRothEA confidence D; PMID 16093321]
hsa-miR-215-5p targets the mRNA of PTPRT [miRTarBase; PMID 24434140]
Phosphorylation at Tyr915 by FYN [PhosphoSite]
Phosphorylation at Tyr1030 by FYN [PhosphoSite]
Binding partners, no direction known: PTPRN [HPRD, Lit-BM-17, SPIKE; PMID 16273344, 17145710]

Intercellular roles and location: adhesion, cell adhesion, cell surface, extracellular, intracellular, plasma membrane, plasma membrane transmembrane, receptor, transmembrane, transmembrane predicted
SignaLink pathways: JAK/STAT